S-adenosyl-L-methionine:botryococcene C-methyltransferase
KEGG reaction R10199

## Equation
2 S-Adenosyl-L-methionine + C30 Botryococcene <=> 2 S-Adenosyl-L-homocysteine + 3,20-Dimethyl-1,2,21,22-tetradehydro-2,3,20,21-tetrahydrobotryococcene

## Compounds
* S-Adenosyl-L-methionine (C00019, C15H22N6O5S)
* S-Adenosyl-L-homocysteine (C00021, C14H20N6O5S)
* C30 Botryococcene (C20432, C30H50)
* 3,20-Dimethyl-1,2,21,22-tetradehydro-2,3,20,21-tetrahydrobotryococcene (C20435, C32H54)

## Substrate-product pairs
* S-Adenosyl-L-methionine / S-Adenosyl-L-homocysteine (RC00003)
* C30 Botryococcene / 3,20-Dimethyl-1,2,21,22-tetradehydro-2,3,20,21-tetrahydrobotryococcene (RC03070)

## Enzymes
* botryococcene C-methyltransferase (EC 2.1.1.263)

## Comment
* two-step reaction (see R10195+R10196, R10197+R10198)

## Cross-references
* RHEA: 34658
